Pathway figure: PPI networks
Paper: Comparative proteomic analysis of the telogen-to-anagen transition in cashmere goat secondary hair follicles. Xiaoyu Han, et al. Front Vet Sci. 2025;12(NA). PMC11894581, F6
Automatic matches of the figure's words to Homo sapiens gene names (unchecked): VTN, SFRP1, SPP1, HSPG2, APH1A, CEBPB, MAP2K3, NUMBL, NUMB, KRT85, MFAP4, C1QTNF3, PPP1CA, POSTN, VWF, MYOC, FABP4, SPCS3, GPC4, YWHAB, ITGB2, VDAC2, HABP2, JUNB, ZNF185, FHL2, OLFML3, RPS9, RACK1, CTBP2, PROS1, ANK1, ADAM17, NFATC1, TMPRSS11E

Caption: PPI networks. (A) Core PPI network of SFRP1, PPP1CA, and ADAM17. Orange nodes represent the target proteins (SFRP1, PPP1CA, and ADAM17), green nodes indicate proteins that directly interact with the target proteins, and gray edges represent the interactions between proteins. (B) Directed interaction network of ADAM17. The orange node represents ADAM17, green nodes indicate its directly interacting proteins, and gray edges represent the interaction relationships. The network highlights ADAM17’s role as a key regulatory factor interacting with multiple proteins. (C) Directed interaction network of SFRP1. The orange node represents SFRP1, green nodes indicate its interacting proteins, and gray edges represent the interaction relationships. The network suggests SFRP1’s potential involvement in ECM regulation and signal transduction. (D) Extensive interaction network of PPP1CA. The orange node represents PPP1CA, green nodes indicate its interacting proteins, and gray edges represent the interaction relationships. The network reveals PPP1CA’s potential roles in ribosomal protein regulation, signaling pathways, metabolism, and cytoskeleton organization
